Regulon: MalI regulon
Species: Serratia proteamaculans 568
Database: RegPrecise 3
Biological process: Maltose utilization
Regulator family: LacI
Regulator locus tag: Spro_2271
Regulog: MalI - Enterobacteriales
Regulator type: Transcription factor
Regulation mode: repressor
Size: 2 genes in 2 operons
Method: comparative genomics reconstruction; positions are relative to the first gene's start codon

Regulated operons:
Operon malX
  Sites: TCAGTAAAACGTTTTACTGG at -159 (score 4.6); TAGGTAAAACGTTTTATCTT at -81 (score 6.9)
  malX (Spro_2270): PTS system, maltose and glucose-specific IIC component (EC 2.7.1.69) / PTS system, maltose and glucose-specific IIB component (EC 2.7.1.69)
Operon malI
  Sites: AAGATAAAACGTTTTACCTA at -137 (score 6.7); CCAGTAAAACGTTTTACTGA at -59 (score 5)
  malI (Spro_2271): Maltose regulon regulatory protein MalI
